Olfr1311 (MGI:MGI:3031145)
GO-CAM causal activity model. Organism: Mus musculus.

Annotated activities:
- Or4f58 acts causally upstream of or within G protein-coupled receptor signaling pathway [sequence alignment: PMID 14611657]
- Or4f58 acts causally upstream of or within sensory perception of smell [sequence alignment: PMID 14611657]
- Or4f58 has olfactory receptor activity [sequence alignment: PMID 14611657]
Other statements:
- Or4f58 (located in membrane) [sequence alignment: PMID 14611657]